Reaction: 2 H+ + O2 + Choline + 2 Reduced ferredoxin <-> 2 H2O + 2 Oxidized ferredoxin + Betaine aldehyde (SABIO-RK)
Pathways: Glycine, Serine and Threonine metabolism; Metabolic pathways
KEGG Reaction: R07409